Target: GUCD1
Organism: Homo sapiens
Identifier: Q96NT3
Protein name: Protein GUCD1

Regulation collected from pathway and interaction resources:
- NEDD4 (E3 ubiquitin-protein ligase NEDD4) inhibits GUCD1 [SIGNOR; PMID 24743017]
- Binding partners, no direction known: LCE2B [HuRI, IntAct; PMID 32296183]; NGLY1 [HuRI, IntAct; PMID 25416956, 31515488]

Intercellular roles and location: intracellular